Reaction: (R)-3-Ureidoisobutyrate = 5,6-dihydrothymine + H2O
Mass and charge balanced.
Compounds:
- (R)-3-Ureidoisobutyrate (MNXM1363399; chebi:182625), C5H10N2O3, charge 0, SMILES C[C@H](CNC(N)=O)C(=O)O
- 5,6-dihydrothymine (MNXM1372219; chebi:27468), C5H8N2O2, charge 0, SMILES CC1CNC(=O)NC1=O
- H2O (WATER; mnx:WATER), H2O, charge 0, SMILES [H]O[H]

The same reaction in each source database:
- BiGG: H+ + 3-Ureidoisobutyrate = H2O H2O + 5,6-Dihydrothymine
- MetaCyc: 5,6-dihydrothymine + H2O <=> 3-(carbamoylamino)-2-methylpropanoate + H+
- Rhea: 5,6-dihydrothymine + H2O = 3-(carbamoylamino)-2-methylpropanoate + H(+)
- SABIO-RK: H2O + 5,6-Dihydrothymine = 3-Ureidoisobutyrate
- ModelSEED: H2O + Dihydrothymine = H+ + 3-Ureidoisobutyrate

Names: Dihydropyrimidinase (dihydrothymine); 5,6-Dihydrothymine amidohydrolase; R03055; dihydropyrimidinase (dihydrothymine); dihydropyrimidinase
EC numbers: 3.5.2.2 (dihydropyrimidinase)
Source identifiers: BiGG DHPM2, MetaCyc RXN-11211, Rhea 37335, SABIO-RK 514, ModelSEED rxn02190
MetaNetX MNXR198934
